ZNF175: innate immunity interactions
Curated in InnateDB. Organism: Homo sapiens.

ALAS1 interacts with ZNF175 (physical association). two hybrid, PMID 25416956